Summary of studies and new suggested working model of the Q pathway to pMF
PMC5675902
